Reaction: (S)-Pristanoyl-CoA <-> (R)-Pristanoyl-CoA (SABIO-RK)
MetaNetX Reaction: MNXR129830

Homo sapiens: alpha-methylacyl-CoA racemase (EC 5.1.99.4).
  - (S)-Pristanoyl-CoA => (R)-Pristanoyl-CoA; rate law Michaelis-Menten; pH 7.2, 37 °C; Km((S)-Pristanoyl-CoA) 0.000172 M, Vmax 1.667e-06 mol s^-1 g^-1
Rattus norvegicus: alpha-methylacyl-CoA racemase (EC 5.1.99.4), Amacr (P70473). Source: Purification and properties of an alpha-methylacyl-CoA racemase from rat liver (PMID 8020470).
  - (S)-Pristanoyl-CoA => (R)-Pristanoyl-CoA; tissue liver; rate law Michaelis-Menten; recombinant; pH 8, 37 °C; Vmax 5.833e-05 mol s^-1 g^-1, Km((S)-Pristanoyl-CoA) 7.6e-05 M, concentration(unknown compound) 0.000728 mg/ml, concentration((S)-Pristanoyl-CoA) 1e-05 to 0.00018 M
  - (S)-Pristanoyl-CoA => (R)-Pristanoyl-CoA; tissue liver; inhibited by 2-Methylmyristoyl-CoA; rate law Competitive inhibition; recombinant; pH 8, 37 °C; Ki(2-Methylmyristoyl-CoA) 0.000165 M
  - (S)-Pristanoyl-CoA => (R)-Pristanoyl-CoA; tissue liver; inhibited by Ibuprofenoyl-CoA; rate law Competitive inhibition; recombinant; pH 8, 37 °C; concentration((S)-Pristanoyl-CoA) 1e-05 M, Ki(Ibuprofenoyl-CoA) 5.6e-05 M
Also curated for: Homo sapiens EC 5.1.99.4 alpha-methylacyl-CoA racemase (PMID 7649182).